Pathway figure: Ipragliflozin, an SGLT2 Inhibitor, Ameliorates High-Fat Diet-Induced Metabolic Changes by Upregulating Energy Expenditure through Activation of the AMPK/ SIRT1 Pathway
Paper: Ipragliflozin, an SGLT2 Inhibitor, Ameliorates High-Fat Diet-Induced Metabolic Changes by Upregulating Energy Expenditure through Activation of the AMPK/ SIRT1 Pathway. Ji-Yeon Lee, et al. Diabetes Metab J. 2021 Nov;45(6):921-932. PMC8640151, F7
Text mining of the figure suggests these Homo sapiens genes: SLC5A2, PRKAA1, PRKAA2, PRKAB1, PRKAB2, PRKAG1, PRKAG2, PRKAG3, SIRT1, CD36, FAT1, MICE
